Chuk: innate immunity interactions
Curated in InnateDB. Organism: Mus musculus.

Chuk interacts with Akt1 (physical association). anti bait coimmunoprecipitation, dendritic cell, bone marrow, PMID 17660512
Chuk interacts with Cuedc2 (physical association). coimmunoprecipitation, macrophage, ascites, PMID 18362886
Chuk interacts with Ikbkg (physical association). coimmunoprecipitation, fibroblast, PMID 16613850; coimmunoprecipitation, PMID 15071597
Chuk interacts with Irf1 (physical association). anti tag coimmunoprecipitation, epithelial cell, embryonic kidney cell line, PMID 20200270
Chuk interacts with Irf7 (physical association; Irf7 dna). anti bait coimmunoprecipitation, dendritic cell, bone marrow, PMID 16612387
Chuk interacts with Nfkb2 (physical association). anti bait coimmunoprecipitation, vascular associated smooth muscle cell, aorta, PMID 24115035
Chuk interacts with Nfkbia (physical association). coimmunoprecipitation, fibroblast, embryonic fibroblast cell line, PMID 14636585; coimmunoprecipitation, PMID 16051172; coimmunoprecipitation, PMID 15071597; unspecified method, PMID 15989949
Chuk interacts with Nlrx1 (physical association). anti bait coimmunoprecipitation, macrophage, peritoneal macrophage, PMID 21703539; affinity chromatography technology, PMID 21703539
Chuk interacts with Tnfrsf1a (physical association). coimmunoprecipitation, embryonic fibroblast cell line, PMID 19150425; affinity chromatography technology, PMID 16547522
Chuk physically interacts with Map3k14 (physical interaction). coimmunoprecipitation, T cell, thymocyte, PMID 16498412
Chuk physically interacts with Map3k3 (physical interaction). coimmunoprecipitation, fibroblast, embryonic fibroblast cell line, PMID 14636585
Chuk physically interacts with Tnfrsf1a (physical interaction). coimmunoprecipitation, fibroblast, PMID 10795740
Complex of 3 interactors (physical association). anti bait coimmunoprecipitation, macrophage, ascites, PMID 24323043
Complex of 3 interactors (physical association). coimmunoprecipitation, fibroblast, PMID 16613850
Complex of 4 interactors (physical association). anti bait coimmunoprecipitation, macrophage, ascites, PMID 21703539
Complex of 5 interactors (physical association). anti bait coimmunoprecipitation, macrophage, ascites, PMID 21949249
Complex of 6 interactors (physical association). anti bait coimmunoprecipitation, macrophage, ascites, PMID 21949249
Hes1 physically interacts with Chuk (physical interaction; Hes1 dna). chromatin immunoprecipitation assays, fibroblast, fibroblast cell line, PMID 15536134
Ikbkb physically interacts with Chuk (physical interaction). coimmunoprecipitation, T cell, thymocyte, PMID 16498412; coimmunoprecipitation, PMID 16051172
Map3k2 physically interacts with Chuk (physical interaction). coimmunoprecipitation, fibroblast, embryonic fibroblast cell line, PMID 14636585
Nfkbib physically interacts with Chuk (physical interaction). coimmunoprecipitation, fibroblast, embryonic fibroblast cell line, PMID 14636585; enzymatic study, PMID 22351927; enzymatic study, PMID 10593965; enzymatic study, PMID 16260493
Notch3 physically interacts with Chuk (physical interaction). coimmunoprecipitation, T cell, thymocyte, PMID 16498412
Phosphorylation of NFKBIA by Chuk (phosphorylation; Chuk as enzyme, NFKBIA as enzyme target). in-gel kinase assay, fibroblast, fibroblast cell line, PMID 14526390; in-gel kinase assay, epithelial cell, intestine, PMID 16484540; in-gel kinase assay, epithelial cell, colonic epithelium, PMID 10593965
Rela interacts with Chuk (physical association; Chuk dna). chromatin immunoprecipitation assays, macrophage, ascites, PMID 19721002
Rela physically interacts with Chuk (physical interaction). coimmunoprecipitation, fibroblast, embryonic fibroblast cell line, PMID 14636585
TRAF2 interacts with Chuk (physical association). anti tag coimmunoprecipitation, embryonic fibroblast cell line, PMID 19150425